Pathway figure: Hypothermia, torpor and the fundamental importance of understanding the central control of thermoregulation
Paper: Hypothermia, torpor and the fundamental importance of understanding the central control of thermoregulation. Domenico Tupone, et al. Temperature (Austin). 2014 Jul-Sep;1(2):89-91. PMC4977164, F1

Caption: Figure 1. A model of the neural circuit through which adenosine receptor activation in the nucleus of the solitary tract (NTS) could contribute to the inhibition of brown adipose tissue thermogenesis activated by cutaneous cold stimulation. Cool cutaneous thermal sensory receptors transmit signals to dorsal root ganglia neurons which relay this thermal information to thermal sensory neurons in the dorsal horn, which activate neurons in the external lateral subnucleus of the lateral parabrachial nucleus. Thermosensory signals are then transmitted to the preoptic area to excite GABAergic interneurons in the median preoptic subnucleus which in turn inhibit a brown adipose tissue-regulating population of warm-sensitive (W-S) neurons in the medial preoptic area. Preoptic W-S neurons providing thermoregulatory control of brown adipose tissue thermogenesis inhibit BAT sympathoexcitatory neurons in the dorsomedial hypothalamus which, when disinhibited during skin cooling, excite brown adipose tissue sympathetic premotor neurons in the rostral ventromedial medulla, including the rostral raphe pallidus that project to brown adipose tissue sympathetic preganglionic neurons (SPN) in the spinal intermediolateral nucleus. Neurons in the NTS mediate the effects of afferents in the vagus nerve. The processing of metabolic, viscerosensory inputs by NTS neurons supports a potential role for an altered adenosinergic system in NTS in the modulation of the metabolic function of brown adipose tissue that could predispose to obesity. For simplicity, this figure describes only the thermoregulatory outcome, but not the other aspects of the more complex, torpor-like state induced by the central activation of the adenosine receptor. Dotted lines with question marks indicate that the pathway mediating the effect on brown adipose tissue activity is unknown. It is not yet clear if the adenosine-driven inhibition of the brown adipose tissue sympathetic premotor neurons in rostral raphe pallidus is mediated by a direct projection or a multisynaptic pathway from the NTS neurons to rostral raphe pallidus. 5-HT, 5-hydroxytryptamine; SPN, sympathetic preganglionic neuron; VGLUT3, vesicular glutamate transporter 3.
